20-hydroxyeicosa-6(Z),15(Z)-dienoic acid
Oryctolagus cuniculus, Comparative Toxicogenomics Database, MeSH C494667

20-hydroxyeicosa-6(Z),15(Z)-dienoic acid results in increased activity of protein:
- PLD1 (PMID 15964316)
